4-Amino-2-nitrotoluene (cpd19586) in ModelSEED biochemistry

formula C7H8N2O2, charge 0, mass 152.0; SMILES Cc1ccc(N)cc1[N+](=O)[O-]; InChIKey GDIIPKWHAQGCJF-UHFFFAOYSA-N

KEGG C18320

Formed in:
- 3 NADH + 3 H+ + 2,4-DNT => 2 H2O + 3 NAD + 4-Amino-2-nitrotoluene (rxn16094, EC 1.7.1.-)
- 3 NADPH + 3 H+ + 2,4-DNT => 2 H2O + 3 NADP + 4-Amino-2-nitrotoluene (rxn16104, EC 1.7.1.-)
Consumed in:
- 3 NADH + 3 H+ + 4-Amino-2-nitrotoluene => 2 H2O + 3 NAD + 2,4-Diaminotoluene (rxn16097, EC 1.7.1.-)
- 3 NADPH + 3 H+ + 4-Amino-2-nitrotoluene => 2 H2O + 3 NADP + 2,4-Diaminotoluene (rxn16105, EC 1.7.1.-)